# (2Z,6Z)-farnesyl-diphosphate diphosphate-lyase (cyclizing; 7-epizingiberene-forming)
KEGG reaction R10284

Equation
2-cis,6-cis-Farnesyl diphosphate <=> 7-Epizingiberene + Diphosphate

Compounds
- Diphosphate (C00013, H4P2O7)
- 2-cis,6-cis-Farnesyl diphosphate (C19760, C15H28O7P2)
- 7-Epizingiberene (C20486)

Substrate-product pairs
- 2-cis,6-cis-Farnesyl diphosphate / 7-Epizingiberene (RC03106)

Enzymes
- 7-epizingiberene synthase [(2Z,6Z)-farnesyl diphosphate cyclizing] (EC 4.2.3.142)

Cross-references
- RHEA: 35750
